Pathway figure: Cellular senescence checkpoint function determines differential Notch1-dependent oncogenic and tumor suppressor activities
Paper: Cellular senescence checkpoint function determines differential Notch1-dependent oncogenic and tumor suppressor activities. Shingo Kagawa, et al. Oncogene. 2015 Apr 30;34(18):2347-2359. PMC4268095, F8
Text mining of the figure suggests these Homo sapiens genes: CDKN2A, JAG1, TP53

Caption: a. Like classic oncogenes (e.g. Ras and Raf), ICN1 induces senescence via intact cell-cycle checkpoint functions. In normal human esophageal keratinocytes, the p16INK4A-Rb pathway may have a predominant role in ICN1-induced senescence; however, the p14ARF, p53 and others may constitute alternative pathways to mediate senescence when the p16INK4A-Rb pathway is impaired. When cell-cycle checkpoint functions are fully impaired (e.g. concurrent Rb and p53 inactivation), cells fail to undergo senescence in response to ICN1, resulting in malignant transformation.b. Endogenous Notch1 may serve as a tumor suppressor by mediating TGF-β-induced senescence. TGF-β has been implicated in replicative senescence as well as oncogene-induced senescence, . TGF-β requires p53 to transactivate p21. Notch1 may be targeted for inactivation by HPV oncogenes E6 and E7 during malignant transformation. E6 may suppress Notch1 by degrading p53 . E7 also targets Rb for degradation or sequestration. We find that HPV E6 and E7 inhibit TGF-β signaling to prevent the activation of endogenous Notch1 and induction of p16INK4A and p21. While TGF-β may induce CDKIs independent of Notch1, Notch1 may regulate the SABG activity independent of cell-cycle regulation. Since oncogeneinduced senescence may involve autophagy and lysosomal functions, Notch signaling may regulate the activity of SABG, a lysosomal enzyme , .
